Curated chemical-gene interactions, Comparative Toxicogenomics Database (part 1 of 3)
Organism: Homo sapiens

The compound results in increased expression of mRNA:
- ACAD11, ACADVL, ACBD3, ACKR1, ACTA2, ADHFE1, ADM, ADM2, AKAP17A, AKNA, ALCAM, ALDH6A1, ALG5, AMT, ANTXR2, ANXA5, ARCN1, ARF4, ARFGAP3, ARHGEF2, ARL1, ARMCX1, ARMCX3, ARPC3, ARS, ASCL1, ASNS, ATF5, ATP5F1A, AUH, BAD, BBC3, BCAT1, BCAT2, BCL2, BEND6, BEST1, BET1L, BLOC1S2, C5, CA5B, CALR, CALU, CANX, CARD9, CCDC74B, CCNB1IP1, CCPG1, CDH15, CDK2AP2, CDR2, CEBPB, CEBPG, CHPF, CHPT1, CHST15, CLCC1, CLPP, CNTNAP2, COG1, COG3, COG6, COL5A1, COPA, COPG1, COQ8A, COX10, COX11, CPT1C, CRAT, CREB3L2, CRELD1, CRELD2, CSNK2A2, CYP4V2, DAP, DDOST, DEPTOR, DERL2, DHRS3, DIABLO, DLG4, DNAJA3, DNAJB11, DNASE2, DNHD1, DPH5, DUSP26, DYRK4, ECH1, EDEM1, EIF1, EIF2A, EIF2S2, EML2, ENKD1, ENO3, EPB41L4A-AS1, EPRS1, ERO1B, ERP44, FADS3, FAM107B, FAM24B, FBXO32, FDXR, FGGY, FICD, FKBP11, FKBP2, FNDC3B, GALK2, GANAB, GARS1, GDF15, GFPT1, GLS, GMPPA, GNL3L, GOLGA2, GOLGA3, GOLGA5, GPR22, GPS2, GPT2, GRPEL2, GSDMB, H1-2, H2AC25, H2AC6, H2BC4, H4C14, HAVCR2, HAX1, HDAC5, HERPUD1, HID1, HLA-DMA, HLCS, HM13, HMGCL, HSCB, HSPA9, HYOU1, ID2, IDH3A, IFT20, IGFBP3, IGFBP5, IRF7 (PMID 22378314)
- ISCU, KANK4, KCNJ2, KDELR2, KIT, KRTCAP2, LAMB1, LARP6, LHFPL6, LIAS, LINC00174, LINC01341, LMO4, LONP1, LSAMP, LYPLAL1, LZTFL1, MANF, MARS1, MBD6, MCEE, MFAP4, MIR22HG, MLEC, MOGS, MON2, MRPL1, MRPL45, MRPS18B, MRRF, MSRB2, MST1, MTARC2, MTFR1, MTHFD1L, MTHFD2, MTRF1, MVP, MYDGF, MYL5, N4BP2L2, NANS, NARS1, NDUFAF2, NDUFB9, NECTIN3, NME3, NPEPL1, NTNG1, NUCB2, OS9, OSBP, OSTC, OXA1L, P3H1, P4HB, PAN2, PDIA4, PDIA5, PDIA6, PDK2, PGM3, PHGDH, PIGK, PINK1, PITPNM1, PLAC8L1, PLEKHH3, PLPP5, PLS3, PNPLA7, POFUT2, PPIB, PPIC, PPM1M, PRDX5, PRPH, PRR4, PTPDC1, PTPN13, PTPRH, PYCR1, RAB11FIP5, RAB24, RAB32, RAB3IL1, RBM33, RCN1, RFNG, RGS11, RHBDD2, RHBDF1, RIMS3, RPL37, RPN1, RPS27L, RUSF1, SAMM50, SARS1, SAT1, SAXO1, SCG2, SDF2L1, SEC11C, SEC13, SEC23A, SEC31A, SEC61A1, SEC61B, SEC63, SELENOS, SERP1, SERPINE2, SERPINF1, SERPINH1, SESN2, SHMT2, SIL1, SIX5, SLC1A4, SLC25A20, SLC25A3, SLC25A38, SLC35A2, SLC35B1, SLC38A1, SLC39A11, SLC3A2, SLC50A1, SLC6A9, SLC7A1, SLC7A5, SMIM14, SND1, SNHG32, SPACA9, SPATA18, SPCS2, SRPRA, SRPRB, SSR4, STAMBPL1, STC2, STT3A, STX5, SURF1, SURF4, SYT17, SYVN1, TAF1L (PMID 22378314)
- TARS1, TCF25, TICAM2, TIMM44, TIMM9, TIMMDC1, TM9SF2, TMED10, TMED2, TMED9, TMEM116, TMEM175, TMF1, TNFRSF10B, TNFSF4, TOP1MT, TRAM1, TRIB3, TST, TVP23C, TXN2, U2AF1L4, UBE2J1, UFL1, UFM1, USE1, USO1, USP36, VIPR2, WARS1, WDR25, WDR45, WDR83, WFS1, WHR1, WIPI1, XPOT, YARS1, YIF1A, YIPF3, ZCCHC7, ZCWPW1, ZFAND1, ZFAND2A, ZFPL1, ZFPM1, ZHX2, ZMAT3, ZNF385D, ZNF467, ZYX (PMID 22378314)
- ACVR1, ALPP, ANKRD10, ASGR1, ATP2B1-AS1, ATP6V0A1, ATP6V0A2, AVEN, B4GALT5, BEX2, BRSK1, C11orf96, C12orf57, C1orf162, C6orf141, CALCB, CCN1, CD44, CD70, CDK5RAP3, CDKN1A, CEBPE, CHGA, CIRBP, CRTAC1, CRYBB2, CSRNP1, CTH, CYB5R1, CYP1B1, CYP4X1, DDRGK1, DHRS13, DUSP1, EIF4EBP1, ELF1, EMILIN2, ENO2, ENPP2, EPHX4, F2RL1, FADS1, FAM13B, FAM174B, FBN2, GADD45B, GADD45G, GALR2, GAS1, GCNA, GLA, GPX8, H2AC18, H2AC19, H2AC20, HBEGF, HMGCR, HMGCS1, HMOX1, HSP90B3P, IFRD1, INA, INSIG1, ISG15, JUN, JUND, KCNK12, KRTAP21-2, LBH, LDLR, LPIN1, LPL, MACO1, MBNL2, MESP1, MICB, MIR7-3HG, MORC2-AS1, MTX3, NCOA7, NDFIP2, NDRG1, NEU1, NFIL3, NPIPB2, NXF1, OSTN, PARM1, PDIA3P1, PGM2L1, PHTF1, POC5, PPEF1, PRSS23, PSTK, PXDN, RABAC1, RCAN1, RFPL4A, RGS2, RIMKLB, RN7SK, RNA18SN5, RNA5S9, RNF145, RNF227, RNU1-1, RNU1-3, RNU1-4, RPL15P17, RPL17P33, RPLP0P10, RRP12, S100A14, SARS2, SBDS, SC5D, SDSL, SEL1L3, SELENOS, SELENOM, SERTAD1, SGK1, SHISA2, SLC20A1, SLC35G2, SLC38A2, SLC7A11, SNHG1, SNHG12, SNHG15, SNHG17, SNORA61, SNORD3A, SNORD3C, SNORD3D, SPCS2P4, SPCS3, STX3, SYT11, TAC1, TAOK1, TEX19, TIMP3, TLCD1, TMEM100, TMEM209, TMEM79, TNFRSF10D, TNFRSF12A (PMID 29453283)
- TRIB1, TRIM2, TSC22D3, TTC19, TXNIP, UBXN8, UGGT2, ULBP1, VCX3B, VGF, ZBTB21, ZCCHC12 (PMID 29453283)
- AHNAK, CACNA1A, CDC20, CDK2, CENPF, CHAF1A, CLEC11A, CRYZ, DPYSL4, ERF, H2AX, HDGF, HSPE1, KCNN4, KCTD12, KIF15, KIF20B, KIF2C, MACF1, MCM7, PLK1, PLK4, S100A13, SCARA3, SCN2A, SERPINB2, TTK, UBE2C (PMID 19442820)
- CGA, EGR1, FOS, FOSB, GEM, HK2, INHBA, MT1A, NR4A2, PCK2, PER1, PTGS2 (PMID 21694771)
- BACH2, CD55, CD69, CREBBP, DUSP6, EVI2A, PDE4DIP, TNFSF9 (PMID 24247028)
- CASP1, GSDMD, IL18, IL1B, NLRP3, PYCARD (PMID 30796460)
- ATP1B1, FAS, GLDC, TMEM87A, YARS2 (PMID 33770205)
- DNM1L, FIS1, MFN1, MFN2, OPA1 (PMID 28940366)
- ATF6, EIF2AK3, ERN1, PPP3CA (PMID 17963750)
- CCL2, CXCL8, IL6, TNF (PMID 18951912)
- ATF3, CCNG2, GADD45A (PMID 17332266)
- DNAJB9, DNAJC3, PPP1R15A (PMID 19135031)
- BIRC3, XIAP (PMID 15339911)
- BRCA1, BRCA2 (PMID 16434996)
- DNAJC10, PDIA3 (PMID 17353921)
- HSP90B1, LMAN1 (PMID 15292203)
- HSPA5, VEGFA (PMID 12147617)
- ATF4 (PMID 16298333)
- ATP2A2 (PMID 20816668)
- DDIT3 (PMID 17283163)
- FGF21 (PMID 23123503)
- INHBE (PMID 22935518)
- LCN2 (PMID 22800509)
- MCL1 (PMID 17553788)
- NUPR1 (PMID 20022965)
- PDCD6IP (PMID 21692457)
- PGF (PMID 38748041)
- PMAIP1 (PMID 17216584)
- TIMM17A (PMID 24315374)
- XBP1 (PMID 17917237)

The compound results in decreased expression of mRNA:
- ACAD9, ACAT2, ACOT13, ACOT7, ACTG1, ACTN1, ADAMTS4, ADAMTS9, AFG3L1P, AK2, AK3, AK4, ALDH1A3, ALDH5A1, ALDOC, AMY1B, AMY1C, ARG2, ASF1B, ATAD2, ATP5MC1, ATP5MC3, ATP5MF, MT-ATP6, MT-ATP8, AURKB, BANF1, BASP1, BCKDK, BEGAIN, BHLHE40, BID, BNC2, BNIP3, BOLA3, BPHL, BRINP1, BUB1B, C1QBP, CA10, CACNA2D2, CACNG4, CARHSP1, CBLN2, CCDC171, CCNA2, CCNB1, CCNF, CDC45, CDC7, CDCA7, CDCA7L, CDK1, CDK2, CENPA, CENPU, CHAF1A, CHAF1B, CHEK1, CHGA, CHRNA3, CHRNA5, CHRNB4, CKB, CNN3, COQ3, CORO1A, MT-CO1, COX17, MT-CO2, MT-CO3, COX6B1, COX6C, COX7B, COXFA4, CRABP1, CRABP2, CRY1, CRYZ, CSPG5, CSRP2, CSTF2, CTPS1, CYB5A, CYB5B, CYCS, CYGB, MT-CYB, DBI, DBNL, DCTPP1, DDAH1, DDC, DDIAS, DEPDC1B, DGLUCY, DHCR24, DHCR7, DKK1, DLD, DLGAP5, DLK1, DLX5, DMAC2L, DNAJA1, DPF1, DPYSL3, DSCC1, DTL, DTNA, DUSP6, DUT, DUXAP10, DYNC1I1, DYNC2I2, E2F1, E2F2, E2F7, EBF1, EEPD1, EGR1, ELF3, ELOVL2, ENC1, ENDOG, ENPP2, EPAS1, ERCC6L, ESRRG, ETV4, ETV5, EXO1, SACK1D, FANCI, FBP1, FDFT1, FH, FIGNL1, FJX1, FZD7, G3BP1, GAL, GAP43, GATA2, GCAT, GCDH, GFM1, GINS2, GLDC, GMEB1 (PMID 22378314)
- GMNN, GNG2, GOT2, GPSM2, GRPEL1, HBQ1, HES6, HEY1, HIBADH, HK2, HMGB1P1, HMGCR, HMGCS1, HMX1, HNRNPA2B1, HNRNPA3, HPRT1, HSD17B10, HSP90AA1, HSPA1B, HSPA1L, HSPA8, HSPD1, HSPE1, IGFBP2, INSIG1, INSM2, ISLR2, ISOC1, ITPR3, KANK2, KCNK1, KIF11, KIF20A, KIF4A, KLHL13, LAMA1, LAMP5, LARS2, LCMT2, LDLR, LEO1, LETM1, LGALS1, LHFPL2, LINC01587, LMNB2, LRP4, LRP8, LRRC8C, LUM, MAD2L1, MAOA, MAP3K13, MARCHF4, MASTL, MCCC2, MCM10, MCM2, MCM3, MCM4, MCM5, MCM6, MCRIP1, MCUB, MECOM, MEIS1, MELK, MEX3D, MFSD2A, MKI67, MPHOSPH6, MRPL12, MRPL13, MRPL18, MRPL23, MRPL35, MRPS25, MRPS28, MRPS6, MSMO1, MTCH2, MTFMT, MTFP1, MTHFD1, MYB, MYCBP, MYCN, MYH10, NCALD, NCAPG, MT-ND1, MT-ND2, MT-ND3, MT-ND4, MT-ND4L, MT-ND5, MT-ND6, NDUFA11, NDUFA12, NDUFA13, NDUFA3, NDUFA6, NDUFA7, NDUFA9, NDUFAB1, NDUFAF1, NDUFB3, NDUFB6, NDUFB8, NDUFB9, NDUFC1, NDUFS5, NDUFV2, NEFH, NES, NETO2, NIPAL1, NIPSNAP1, NMB, NME4, NNAT, NREP, NRF1, NUDT11, NUDT8, NUP205, NUSAP1, OAT, OIP5, PCCB, PCK2, PCLAF, PCNA, PDGFRA, PDHB, PDHX, PDK3, PDSS1, PDXP, PFAS, PFKFB3, PFKFB4, PFKP, PGAM1, PGAM4, PGK1, PHB1, PIMREG, PIN4 (PMID 22378314)
- PKM, PKMYT1, PLEKHA8P1, POLA2, POLE2, POLQ, POLR3H, POLR3K, PON2, POP1, POP7, POPDC2, POTEKP, PPEF1, PPFIA4, PPFIBP2, PPIAL4A, PPM1E, PPP1R16B, PPP1R3C, PPP2R1A, PRC1, PRDX3, PREP, PRKCA, PRKCH, PRORP, PROS1, PRPS1, PRR16, PSMA2, PSMD1, PTTG1, RAD54L, RAF1, RAMP1, RANBP1, RBFA, RBM12, REC8, RET, RFC3, RFTN1, RFX5, RGS5, RIOX1, RMI1, RMI2, RNASEH2A, RRM1, RRM2, S100A4, SAPCD2, SCO1, SDHA, SDHC, SFPQ, SFXN2, SGK1, SH3BGRL, SHB, SHROOM3, SIRT3, SLC25A1, SLC25A10, SLC25A11, SLC25A13, SLC25A22, SLC25A39, SLC25A4, SLC2A6, SLC36A1, SLIT2, SLX4, SNX10, SOD2, SPAG5, SPC25, SPOCK1, SPRY2, SQLE, SRSF2, SRSF3, SRSF7, STAU2, STMN1, STRA6, TAGLN2, TAGLN3, TAX1BP3, TCF19, TEAD2, TFAM, TFAP2B, THOP1, TICRR, TIMELESS, TIMM22, TIMM23, TIMM8A, TK1, TMEM100, TMEM158, TMEM70, TMEM97, TMSB10, TMSB15A, TMSB15B, TMSB4XP8, TNC, TNFAIP6, TNS3, TOMM34, TPI1, TRAF2, TRAP1, TSPEAR-AS2, TSPO, TUBA1A, TUBB, TUBB3, TUBB4A, TUBB4B, TUBB7P, TUBB8, TUBG1, TYMS, UBE2D4, UBE2N, UBE2T, UCP2, UHRF1, UNG, UQCR10, UQCR11, UQCRB, UQCRC1, UQCRH, VDAC1, VDAC3, VGF, WEE1, YARS2, YWHAG, YWHAH, ZCCHC12, ZNF207, ZNF217 (PMID 22378314)
- ACTA2, ALDH1A2, AMOT, ARF3, CADM1, CGN, CGNL1, COL5A1, CTXN1, CYBA, DUSP5, EARS2, ERAP2, FLOT2, FOXD2, FOXO4, GNG12, GPR137B, HES1, HOXA10, HOXA11-AS, HOXA13, HOXB5, HOXB-AS3, HOXC13, HOXC8, HOXC9, ID3, IGFBP5, IRX3, ITPRIPL2, KRT19, LAMA5, LHX2, LY6G6D, MCRIP2, MTARC1, MYOM2, NME3, NR2F1, PAPSS2, PBX3, PLCG2, RAB31, RAB38, RAI2, RALB, RBP1, RGMA, RPRML, S100A10, SERTAD4-AS1, SKIDA1, SMAD6, SNRPA, SOX18, TGFBR3, THAP11, TMEM160, TUBAP2, TYMSOS, ZNF792 (PMID 29453283)
- ATP6V0D2, BET1, CATSPER2, CHAC1, CYP4F3, DNAJB11, FGF13, FLRT2, GOSR1, GSR, HSP90B1, MAP2K5, MAX, PRDX5, SFXN4, STK32A, TIMM44, TP53 (PMID 19442820)
- EXOSC2, GEMIN4, MYC, NOLC1, RHOH (PMID 24247028)
- ANGPTL3, APOB, APOC3, MTTP (PMID 32535746)
- BMF, ST3GAL5, SWT1 (PMID 33770205)
- CALU, RCN2, SET (PMID 21692457)
- KLK2, KLK3, TMPRSS2 (PMID 30280407)
- HNF4A, NR1I2 (PMID 25616597)
- ABCB1 (PMID 34915026)
- ADM (PMID 20682585)
- CCND1 (PMID 17332266)

The compound results in increased expression of protein:
- CRELD2, CTH, DNAJB11, DNAJC10, DNAJC3, EIF4EBP1, GARS1, HYOU1, MANF, NANS, PDIA4, PDIA6, SARS1, SLC3A2, WARS1, YARS1 (PMID 29453283)
- ATF6, CASP3, XBP1 (PMID 23576437)
- CALR, CANX, PDIA3 (PMID 17353921)
- ATF4, DDIT3 (PMID 16298333)
- BIRC3, XIAP (PMID 15339911)
- BRCA1, BRCA2 (PMID 16434996)
- PDCD6IP, SERPINA1 (PMID 21692457)
- ATF3 (PMID 20022965)
- BAX (PMID 35033536)
- EIF2AK3 (PMID 24865413)
- ERN1 (PMID 19139269)
- ERO1A (PMID 35964836)
- HSP90B1 (PMID 17416481)
- HSPA5 (PMID 12198651)
- KEAP1 (PMID 27358234)
- LONP1 (PMID 28940366)
- MTTP (PMID 34516972)
- PMAIP1 (PMID 17216584)
- PPP1R15A (PMID 27587023)

The compound results in decreased expression of protein:
- CALU, CKB, COPS4, CPNE1, EIF3I, HSPA9, KRT6A, KRT8, NACA, PLOD3, RCN2, SCFD1, SET, TUBB, TXNDC9, YWHAE (PMID 21692457)
- BIRC2, XIAP (PMID 16382148)
- HNF4A, NR1I2 (PMID 25616597)
- ABCB1 (PMID 34915026)
- BCL2 (PMID 35033536)
- MYC (PMID 20022965)

The compound results in increased activity of protein:
- ATF4, ATF6, CREB3L1 (PMID 23383089)
- CASP2, CASP9 (PMID 16388830)
- CASP3, CASP7 (PMID 12198651)
- BAX (PMID 20130848)
- CASP12 (PMID 24224909)
- DDIT3 (PMID 19139269)
- HTR1A (PMID 11356925)
- XBP1 (PMID 20816668)

The compound results in increased phosphorylation of protein:
- AKT1, MAPK1, MAPK3 (PMID 15339911)
- EIF2AK3, ERN1 (PMID 23576437)
- EIF2A (PMID 16298333)
- EIF2S1 (PMID 17553788)

The compound results in increased expression of protein modified form:
- EIF2AK3, EIF2S1, ERN1 (PMID 24224909)
- ATF6 (PMID 32407927)
- CASP12 (PMID 26264395)

The compound affects the expression of mRNA:
- DNAJC1, EIF2S2, EXOSC7, RPL27A, RSL1D1 (PMID 24247028)

The compound results in increased cleavage of protein:
- ATF6 (PMID 23741617)
- CASP12 (PMID 12198651)
- CASP3 (PMID 18178165)
- PPP3CA (PMID 10898953)

The compound affects the localization of protein:
- CANX (PMID 28940366)
- DIABLO (PMID 15339911)
- HNRNPA1 (PMID 23106379)
- SYNCRIP (PMID 19331829)

The compound results in decreased phosphorylation of protein:
- AKT1 (PMID 22378314)
- H2AX (PMID 32482060)
- JUN (PMID 23576437)

The compound results in increased expression of protein alternative form:
- CASP3 (PMID 16382148)
- CEBPB (PMID 25616597)
- XBP1 (PMID 23741617)

The compound affects the splicing of mRNA:
- ERN1 (PMID 27587023)
- XBP1 (PMID 23885834)

The compound results in increased secretion of protein:
- LYZ (PMID 15234967)
- VEGFA (PMID 12147617)

The compound results in decreased secretion of protein:
- APOB (PMID 32535746)

The compound results in increased metabolism of protein:
- CASP3 (PMID 16382148)

The compound results in increased cleavage of mRNA:
- XBP1 (PMID 19946333)

The compound results in increased expression of mRNA alternative form:
- XBP1 (PMID 18773883)

The compound results in increased splicing of mRNA:
- XBP1 (PMID 17353921)

Interactions in context:
- 1-(4-chlorophenyl)-3-(3-(4-chlorophenyl)-5,5-dimethyl-1-(3-(5-nitrofuran-2-yl)allyldienehydrazinocarbonylmethyl)-2-oxoimidazolidin-4-yl)-1-hydroxyurea inhibits the reaction [the compound results in decreased expression of ABCB1 protein] (PMID 34915026)
- the compound inhibits the reaction [Norepinephrine binds to and results in increased activity of ADRA2A protein] (PMID 10742289)
- 2-(4-morpholinyl)-8-phenyl-4H-1-benzopyran-4-one inhibits the reaction [the compound results in increased phosphorylation of AKT1 protein] (PMID 15339911)
- NRF1 protein inhibits the reaction [the compound results in decreased phosphorylation of AKT1 protein] (PMID 22378314)
- TFAM protein inhibits the reaction [the compound results in decreased phosphorylation of AKT1 protein] (PMID 22378314)
- 1-Butanol inhibits the reaction [the compound results in increased activity of and results in increased localization of ALOX5 protein] (PMID 18218859)
- 1-oleoyl-2-acetoyl-sn-glycerol inhibits the reaction [1-Butanol inhibits the reaction [the compound results in increased activity of and results in increased localization of ALOX5 protein]] (PMID 18218859)
- SB 203580 inhibits the reaction [the compound results in increased phosphorylation of and results in increased activity of ALOX5 protein] (PMID 10779545)
- the compound results in increased activity of and results in increased localization of ALOX5 protein (PMID 18218859)
- the compound results in increased phosphorylation of and results in increased activity of ALOX5 protein (PMID 10779545)
- the compound results in increased degradation of and results in decreased expression of AR protein (PMID 30280407)
- ATF3 mutant form promotes the reaction [the compound results in increased expression of PMAIP1 mRNA] (PMID 20022965)
- [imeglimin co-treated with Glucose] promotes the reaction [the compound results in increased expression of ATF3 mRNA] (PMID 34588186)
- 2-(4-chlorophenoxy)-N-(4-(2-(4-chlorophenoxy)acetamido)cyclohexyl)acetamide inhibits the reaction [the compound results in increased expression of ATF4 protein] (PMID 23741617)
- ATF4 mutant form inhibits the reaction [the compound results in increased expression of PMAIP1 mRNA] (PMID 20022965)
- ATF4 mutant form inhibits the reaction [the compound results in increased expression of PMAIP1 protein] (PMID 20022965)
- ATF4 results in decreased susceptibility to the compound (PMID 20022965)
- Dactinomycin inhibits the reaction [the compound results in increased expression of ATF4 mRNA] (PMID 20022965)
- Dactinomycin inhibits the reaction [the compound results in increased expression of ATF4 protein] (PMID 20022965)
- Doxorubicin inhibits the reaction [the compound results in increased expression of ATF4 protein] (PMID 16298333)
- [imeglimin co-treated with Glucose] promotes the reaction [the compound results in increased expression of ATF4 mRNA] (PMID 34588186)
- NUPR1 mutant form promotes the reaction [the compound results in increased expression of ATF4 mRNA] (PMID 20022965)
- the compound promotes the reaction [ATF4 protein binds to PMAIP1 promoter] (PMID 20022965)
- 1-(1-methanesulfonylpiperidin-4-yl)-3-(4-trifluoromethoxyphenyl)urea inhibits the reaction [the compound results in increased expression of ATF6 protein] (PMID 23576437)
- ATF6 promotes the reaction [the compound results in increased expression of DDIT3 protein] (PMID 27358234)
- ATF6 promotes the reaction [the compound results in increased expression of HSPA5 protein] (PMID 27358234)
- demethoxycurcumin analog inhibits the reaction [the compound results in increased expression of ATF6 protein] (PMID 26264395)
- Luteolin inhibits the reaction [the compound results in increased expression of ATF6 protein modified form] (PMID 32407927)
- the compound results in increased cleavage of and affects the localization of ATF6 protein (PMID 27587023)
- ATP2A2 protein affects the susceptibility to the compound (PMID 17475205)
- [the compound co-treated with Ionomycin] promotes the reaction [STIM1 protein binds to ATP2A3 protein] (PMID 18439569)
- 4-methoxycinnamate methyl ester promotes the reaction [the compound results in decreased expression of ATP6V0D2 mRNA] (PMID 19442820)
- caffeic acid promotes the reaction [the compound results in decreased expression of ATP6V0D2 mRNA] (PMID 19442820)
- the compound promotes the reaction [arsenite results in increased expression of BAX protein] (PMID 26677073)
- the compound promotes the reaction [arsenite results in decreased expression of BCL2 protein] (PMID 26677073)
- BCL2L1 protein inhibits the reaction [the compound results in increased expression of ERN1 protein] (PMID 23885834)
- BCL2L1 protein inhibits the reaction [the compound results in increased expression of XBP1 protein alternative form] (PMID 23885834)
- [the compound co-treated with 4-methoxycinnamate methyl ester] results in decreased expression of BET1 mRNA (PMID 19442820)
- 2-(4-morpholinyl)-8-phenyl-4H-1-benzopyran-4-one inhibits the reaction [the compound results in increased expression of BIRC3 mRNA] (PMID 15339911)
- 2-(4-morpholinyl)-8-phenyl-4H-1-benzopyran-4-one inhibits the reaction [the compound results in increased expression of BIRC3 protein] (PMID 15339911)
- the compound promotes the reaction [Lipopolysaccharides results in increased expression of CALCA mRNA] (PMID 20682585)
- demethoxycurcumin analog inhibits the reaction [the compound results in increased expression of CASP12 protein modified form] (PMID 26264395)
- Resveratrol inhibits the reaction [the compound results in increased activity of CASP12 protein] (PMID 24224909)
- ursodoxicoltaurine inhibits the reaction [the compound results in increased cleavage of CASP12 protein] (PMID 12198651)
- Diclofenac inhibits the reaction [the compound results in increased activity of CASP2 protein] (PMID 16388830)
- 1-(1-methanesulfonylpiperidin-4-yl)-3-(4-trifluoromethoxyphenyl)urea inhibits the reaction [the compound results in increased expression of CASP3 protein] (PMID 23576437)
- Bortezomib promotes the reaction [the compound results in increased activity of CASP3 protein] (PMID 16357177)
- Cyclosporine inhibits the reaction [the compound results in increased activity of CASP3 protein] (PMID 12871656)
- Diclofenac inhibits the reaction [the compound results in increased activity of CASP3 protein] (PMID 16388830)
- Melatonin inhibits the reaction [the compound results in increased activity of CASP3 protein] (PMID 20130848)
- Tacrolimus inhibits the reaction [the compound results in increased activity of CASP3 protein] (PMID 12871656)
- the compound promotes the reaction [pterostilbene results in increased activity of CASP3 protein] (PMID 25341683)
- ursodoxicoltaurine inhibits the reaction [the compound results in increased activity of CASP3 protein] (PMID 12198651)
- the compound promotes the reaction [pterostilbene results in increased activity of CASP4 protein] (PMID 25341683)
- the compound results in increased cleavage of and results in increased activity of CASP4 protein (PMID 17559149)
- Doxorubicin inhibits the reaction [the compound results in increased activity of and results in increased cleavage of CASP7 protein] (PMID 16298333)
- the compound results in increased activity of and results in increased cleavage of CASP7 protein (PMID 16298333)
- ursodoxicoltaurine inhibits the reaction [the compound results in increased activity of CASP7 protein] (PMID 12198651)
- Diclofenac inhibits the reaction [the compound results in increased activity of CASP9 protein] (PMID 16388830)
- Melatonin inhibits the reaction [the compound results in increased activity of CASP9 protein] (PMID 20130848)
- the compound promotes the reaction [pterostilbene results in increased activity of CASP9 protein] (PMID 25341683)
- [the compound co-treated with 4-methoxycinnamate methyl ester] results in increased expression of CDC20 mRNA (PMID 19442820)
- [the compound co-treated with caffeic acid] results in increased expression of CDC20 mRNA (PMID 19442820)
- [the compound co-treated with Drugs, Chinese Herbal] results in increased expression of CDC20 mRNA (PMID 19442820)
- 4-methoxycinnamate methyl ester promotes the reaction [the compound results in increased expression of CDK2 mRNA] (PMID 19442820)
- caffeic acid promotes the reaction [the compound results in increased expression of CDK2 mRNA] (PMID 19442820)
- Drugs, Chinese Herbal promotes the reaction [the compound results in increased expression of CDK2 mRNA] (PMID 19442820)
- the compound promotes the reaction [CEBPB protein binds to NR1I2 promoter] (PMID 25616597)
- the compound promotes the reaction [5-butyl-7-chloro-6-hydroxybenzo(c)quinolizinium inhibits the reaction [CFTR protein mutant form inhibits the reaction [[Colforsin co-treated with Genistein] results in increased transport of Iodides]]] (PMID 18230692)
- the compound promotes the reaction [5-butyl-7-chloro-6-hydroxybenzo(c)quinolizinium results in increased activity of CFTR protein mutant form] (PMID 18230692)

Compound: Thapsigargin (MeSH D019284)
